A drug

Properties:
- Formula: As2O3
- Exact mass: 197.8279
- Mol weight: 197.84

Efficacy:
- Antineoplastic

Diseases:
- Acute promyelocytic leukemia

Targets:
- PML-RARA

Pathways of the targets:
- Pathways in cancer (hsa05200)

The drug described above: Arsenic trioxide (JP18/USAN)
KEGG drug D02106
Also called: Trisenox (TN)

Classification:
- Anatomical Therapeutic Chemical (ATC) classification > L ANTINEOPLASTIC AND IMMUNOMODULATING AGENTS > L01 ANTINEOPLASTIC AGENTS > L01X OTHER ANTINEOPLASTIC AGENTS > L01XX Other antineoplastic agents > L01XX27 Arsenic trioxide
- USP drug classification > Antineoplastics > Antineoplastics, Other > Antineoplastics, Miscellaneous > Arsenic Trioxide
- Therapeutic category of drugs in Japan > 4  Agents affecting cellular function > 42  Antineoplastics > 429  Miscellaneous > 4291  Other Antitumors
- Target-based classification of drugs > Nuclear receptors > Thyroid hormone like receptors > Retinoic acid receptor (RAR) > PML-RARA
- Drugs listed in the Japanese Pharmacopoeia > Chemicals
- New drug approvals in the USA [br08319.html] > New molecular entities and new therapeutic biological products
- New drug approvals in Europe [br08329.html] > European public assessment reports (EPAR) authorised medicine
- New drug approvals in the USA, Europe and Japan [br08328.html] > Approval dates by FDA, EMA and PMDA

Comment:
- Same as: C13619
- Therapeutic category: 4291
- ATC code: L01XX27
- Product: D02106<JP/US>

Cross-references:
- CAS: 1327-53-3
- PubChem: 7849167
- NIKKAJI: J44.421I
